# WKYMVm
Type: peptide

Targets:
1. FPR1 [FPR1] (agonist, full agonist; pEC50 9.0; human; PMID 10586077)
2. FPR1 [Fpr1] (agonist, full agonist; pEC50 9.0; mouse; PMID 23160941, 11035102)
3. FPR2 [Fpr2] (agonist, full agonist; pEC50 9.0-10.1; mouse; PMID 23160941, 11035102)
4. FPR2 [FPR2] (agonist, full agonist; pKd 10.1; human; PMID 10586077)
5. FPR3 [FPR3] (agonist, full agonist; pEC50 8.5; human; PMID 11285256)